Organism: Pseudomonas aeruginosa PAO1
Location: Cytoplasmic
General function: protein arginylation
Specific function: arginyltransferase activity

Protein: hypothetical protein (PA2618)